KCNB2 (Homo sapiens): relations recorded in HumanCyc
The pairs below are inferred automatically from reactions and complexes. Any citations are for those, not for the pair itself.

KCNB2 catalyses a step that follows the step catalysed by SLC24A1.
KCNB2 catalyses a step that precedes the step catalysed by SLC24A1.
KCNB2 controls transport of the chemical potassium(1+) [PMID 9023774, 9230439, 9452476, 9831708, 10025409, 10219239 and 51 more].